Histamine (H2) receptor antagonism leading to reduced survival
Adverse outcome pathway 99, AOP-Wiki. Short name: H2 block to reduced survival

Events in order:
1. Molecular initiating event: Antagonism, Histamine Receptor (H2) [molecular level]
2. Key event: N/A, sedation [individual level]
3. Key event: Decreased, locomotion [individual level]
4. Key event: Impairment, Learning and memory [individual level]
5. Key event: Decrease, histaminergic neuron excitation [cellular level]
6. Adverse outcome: Increased, predation [population level]
7. Adverse outcome: Decreased, survival [population level]

Causal links:
- Increased, predation -> Decreased, survival (adjacent)
- Antagonism, Histamine Receptor (H2) -> Decrease, histaminergic neuron excitation (adjacent)
- N/A, sedation -> Decreased, locomotion (non-adjacent)
- Decreased, locomotion -> Increased, predation (non-adjacent)
- Impairment, Learning and memory -> Decreased, locomotion (non-adjacent)
- Decrease, histaminergic neuron excitation -> N/A, sedation (non-adjacent)
- Decrease, histaminergic neuron excitation -> Impairment, Learning and memory (non-adjacent)

Taxa (evidence): zebrafish